Cdh13 (cadherin 13)
Mus musculus, PhosphoSitePlus regulatory sites

Protein type: Cell adhesion; Membrane protein, GPI anchor
UniProt: Q9WTR5

Modified sites with a known effect (1):
- Y327 phosphorylation: ETLENPKyELIIEAQ | domain Cadherin | function: protein degradation | note: S327F mutant is resistant to proteosomal degradataion | PMID 17631504
